aminopropanol phosphate biosynthesis I (MetaCyc pathway)

2 reactions in ModelSEED biochemistry, ordered through shared intermediates.

1. ATP + L-Threonine <=> ADP + H+ + L-Threonine phosphate
  ATP:L-threonine O-phosphotransferase, rxn04386; EC 2.7.1.-, 2.7.1.177; dG'0 1.1 +/- 0.7 kcal/mol (eQuilibrator)
2. H+ + L-Threonine phosphate => CO2 + (R)-1-Aminopropan-2-yl phosphate
  L-threonine-O-3-phosphate carboxy-lyase, rxn04385; EC 4.1.1.81; dG'0 -3.1 +/- 1.1 kcal/mol (Group contribution)

Classes: Aminopropanol Phosphate Biosynthesis; L-threonine Degradation; Adenosylcobalamin de novo Biosynthesis; Adenosylcobamide Biosynthesis; Cobamide de novo Biosynthesis; Cobamide Biosynthesis; Proteinogenic Amino Acid Degradation; Amino Acid Degradation; Vitamin Biosynthesis; Cofactor, Prosthetic Group, Electron Carrier, and Vitamin Biosynthesis; Degradation/Utilization/Assimilation

Contained in: superpathway of L-threonine metabolism; adenosylcobalamin biosynthesis II (aerobic); adenosylcobalamin biosynthesis I (anaerobic)